Calcium
Cavia, Comparative Toxicogenomics Database, MeSH D002118

Effects on cell and tissue processes:
- Egtazic Acid inhibits the reaction [[sodium arsenite results in increased reactive oxygen species metabolic process] which results in increased abundance of Calcium], in Brain, Neurons, Cells, Cultured (PMID 23376091)
- Nifedipine inhibits the reaction [[sodium arsenite results in increased reactive oxygen species metabolic process] which results in increased abundance of Calcium], in Brain, Neurons, Cells, Cultured (PMID 23376091)
- [sodium arsenite results in increased reactive oxygen species metabolic process] which results in increased abundance of Calcium, in Brain, Neurons, Cells, Cultured (PMID 23376091)
- Verapamil inhibits the reaction [[sodium arsenite results in increased reactive oxygen species metabolic process] which results in increased abundance of Calcium], in Brain, Neurons, Cells, Cultured (PMID 23376091)
